MNXR176151: salinosporamide A synthase

Reaction: chloroethylmalonyl-CoA + acetyl-CoA + L-3-cyclohex-2'-enylalanine = CO2 + salinosporamide A + 2 CoA
Not balanced or not checked.

The same reaction in each source database:
- ModelSEED rxn22082 (salinosporamide A synthase; RXN-11725.c): Acetyl-CoA + chloroethylmalonyl-CoA + L-3-cyclohex-2'-enylalanine = 2 CoA + CO2 + H+ + Salinosporamide_A
